Reaction catalysed:
- Reactive Blue 5 + 2 H2O2 = 2,2'-disulfonyl azobenzene + 3-[(4-amino-6-chloro-1,3,5-triazin-2-yl)amino]benzenesulfonate + phthalate + 2 H2O + 2 H(+)
Rhea reactions: Reactive Blue 5 + 2 H2O2 = 2,2'-disulfonyl azobenzene + 3-[(4-amino-6-chloro-1,3,5-triazin-2-yl)amino]benzenesulfonate + phthalate + 2 H2O + 2 H(+) (RHEA:28086)
Cofactors recorded on its proteins: heme b (6), Mn(2+) (1)

Swiss-Prot proteins (6 in 6 organisms):
- Amycolatopsis sp. (strain ATCC 39116 / 75iv2): dyp2 (K7N5M8)
- Auricularia auricula-judae (Judas ear fungus) (Tremella auricula-judae): dyp1 (I2DBY1)
- Exidia glandulosa (Black witches' butter) (Tremella glandulosa): dyp1 (I2DBY2)
- Mycena epipterygia (Yellow-stemmed mycena): dyp1 (I2DBY3)
- Mycetinis scorodonius (Garlic mushroom) (Marasmius scorodonius): msp1 (B0BK71)
- Thermobifida fusca (strain YX): Tfu_3078 (Q47KB1)

This is EC 1.11.1.19, dye decolorizing peroxidase.
Other names: DyP; DyP-type peroxidase
Class: Oxidoreductases (EC 1.-.-.-) > Acting on a peroxide as acceptor (EC 1.11.-.-) > Peroxidases (EC 1.11.1.-)
Comments:
- Heme proteins with proximal histidine secreted by basidiomycetous fungi and eubacteria.
- They are similar to EC 1.11.1.16 versatile peroxidase (oxidation of Reactive Black 5, phenols, veratryl alcohol), but differ from the latter in their ability to efficiently oxidize a number of recalcitrant anthraquinone dyes, and inability to oxidize Mn(II).
- The model substrate Reactive Blue 5 is converted with high efficiency via a so far unique mechanism that combines oxidative and hydrolytic steps and leads to the formation of phthalic acid.
- Bacterial TfuDyP catalyzes sulfoxidation.
